Phgdh: innate immunity interactions
Curated in InnateDB. Organism: Mus musculus.

- Eed interacts with Phgdh (physical association). coimmunoprecipitation, stem cell, embryo, PMID 24457600; affinity chromatography technology, PMID 24457600
- Phgdh interacts with Irf8 (physical association; Phgdh dna). chromatin immunoprecipitation array, macrophage, ascites, PMID 21731497